Tnk2 (tyrosine kinase, non-receptor, 2)
Mus musculus, PhosphoSitePlus regulatory sites

Protein type: EC 2.7.10.2; EC 2.7.11.1; KINASE; Kinase, protein; Protein kinase, TK; Protein kinase, tyrosine (non-receptor)
UniProt: O54967

Modified sites with a known effect (1):
- Y284 phosphorylation: LPQNDDHyVMQEHRK | domain PK_Tyr_Ser-Thr | function: enzymatic activity, induced | process: carcinogenesis, induced | PMID 36376335
